Transport, Outer Membrane Porin in Escherichia coli IAI39 (part 1 of 2)
Subsystem of iECIAI39_1322, a genome-scale metabolic model of Escherichia coli IAI39. It holds 271 reactions and 7 genes.

- 2,3-diaminopropionate [extracellular space] <=> 2,3-diaminopropionate [periplasm]. 2,3-diaminopropionate transport via diffusion, encoded by phoE [ECIAI39_0410] or ompF [ECIAI39_2218] or ompN [ECIAI39_1697] or ompC [ECIAI39_2352].
- Meso-2,6-Diaminoheptanedioate [extracellular space] <=> Meso-2,6-Diaminoheptanedioate [periplasm]. Meso-2,6-Diaminoheptanedioate transport via diffusion (extracellular to periplasm), encoded by phoE [ECIAI39_0410] or ompF [ECIAI39_2218] or ompN [ECIAI39_1697] or ompC [ECIAI39_2352].
- (R)-Propane-1,2-diol [extracellular space] <=> (R)-Propane-1,2-diol [periplasm]. (R)-Propane-1,2-diol transport via diffusion (extracellular to periplasm), encoded by phoE [ECIAI39_0410] or ompF [ECIAI39_2218] or ompN [ECIAI39_1697] or ompC [ECIAI39_2352].
- (S)-Propane-1,2-diol [extracellular space] <=> (S)-Propane-1,2-diol [periplasm]. (S)-Propane-1,2-diol transport via diffusion (extracellular to periplasm), encoded by phoE [ECIAI39_0410] or ompF [ECIAI39_2218] or ompN [ECIAI39_1697] or ompC [ECIAI39_2352].
- 2',3'-Cyclic AMP [extracellular space] <=> 2',3'-Cyclic AMP [periplasm]. 23cAMP transport via diffusion (extracellular to periplasm), encoded by phoE [ECIAI39_0410] or ompF [ECIAI39_2218] or ompN [ECIAI39_1697] or ompC [ECIAI39_2352].
- 2',3'-Cyclic CMP [extracellular space] <=> 2',3'-Cyclic CMP [periplasm]. 23cCMP transport via diffusion (extracellular to periplasm), encoded by phoE [ECIAI39_0410] or ompF [ECIAI39_2218] or ompN [ECIAI39_1697] or ompC [ECIAI39_2352].
- 2',3'-Cyclic GMP [extracellular space] <=> 2',3'-Cyclic GMP [periplasm]. 23cGMP transport via diffusion (extracellular to periplasm), encoded by phoE [ECIAI39_0410] or ompF [ECIAI39_2218] or ompN [ECIAI39_1697] or ompC [ECIAI39_2352].
- 2',3'-Cyclic UMP [extracellular space] <=> 2',3'-Cyclic UMP [periplasm]. 23cUMP transport via diffusion (extracellular to periplasm), encoded by phoE [ECIAI39_0410] or ompF [ECIAI39_2218] or ompN [ECIAI39_1697] or ompC [ECIAI39_2352].
- 3-Hydroxypropanoate [extracellular space] <=> 3-Hydroxypropanoate [periplasm]. 3-hydroxypropionate transport via diffusion (extracellular to periplasm), encoded by ompN [ECIAI39_1697] or ompF [ECIAI39_2218] or ompC [ECIAI39_2352] or phoE [ECIAI39_0410].
- 4-Aminobutanoate [extracellular space] <=> 4-Aminobutanoate [periplasm]. 4-aminobutyrate transport via diffusion (extracellular to periplasm), encoded by phoE [ECIAI39_0410] or ompF [ECIAI39_2218] or ompN [ECIAI39_1697] or ompC [ECIAI39_2352].
- Acetoacetate [extracellular space] <=> Acetoacetate [periplasm]. Acetoacetate transport via diffusion (extracellular to periplasm), encoded by phoE [ECIAI39_0410] or ompF [ECIAI39_2218] or ompN [ECIAI39_1697] or ompC [ECIAI39_2352].
- Acetaldehyde [extracellular space] <=> Acetaldehyde [periplasm]. Acetaldehyde transport via diffusion (extracellular to periplasm), encoded by phoE [ECIAI39_0410] or ompF [ECIAI39_2218] or ompN [ECIAI39_1697] or ompC [ECIAI39_2352].
- N-Acetyl-D-galactosamine 1-phosphate [extracellular space] <=> N-Acetyl-D-galactosamine 1-phosphate [periplasm]. N-acetyl-D-galactosamine 1-phosphate transport via diffusion (extracellular to periplasm), encoded by phoE [ECIAI39_0410] or ompF [ECIAI39_2218] or ompN [ECIAI39_1697] or ompC [ECIAI39_2352].
- N-Acetyl-D-galactosamine [extracellular space] <=> N-Acetyl-D-galactosamine [periplasm]. N-acetyl-D-galactosamine transport via diffusion (extracellular to periplasm), encoded by phoE [ECIAI39_0410] or ompF [ECIAI39_2218] or ompN [ECIAI39_1697] or ompC [ECIAI39_2352].
- N-Acetyl-D-glucosamine 1-phosphate [extracellular space] <=> N-Acetyl-D-glucosamine 1-phosphate [periplasm]. N-acetyl-D-glucosamine 1-phosphate transport via diffusion (extracellular to periplasm), encoded by phoE [ECIAI39_0410] or ompF [ECIAI39_2218] or ompN [ECIAI39_1697] or ompC [ECIAI39_2352].
- L-alanine-D-glutamate-meso-2,6-diaminoheptanedioate [extracellular space] <=> L-alanine-D-glutamate-meso-2,6-diaminoheptanedioate [periplasm]. LalaDgluMdap (tripeptide) transport via diffusion (extracellular to periplasm), encoded by phoE [ECIAI39_0410] or ompF [ECIAI39_2218] or ompN [ECIAI39_1697] or ompC [ECIAI39_2352].
- 3 UMP [extracellular space] <=> 3 UMP [periplasm]. 3UMP transport via diffusion (extracellular to periplasm), encoded by phoE [ECIAI39_0410] or ompF [ECIAI39_2218] or ompN [ECIAI39_1697] or ompC [ECIAI39_2352].
- 4-Hydroxyphenylacetaldehyde [extracellular space] <=> 4-Hydroxyphenylacetaldehyde [periplasm]. 4-hydroxyphenylacetaldehyde transport via diffusion (extracellular to periplasm), encoded by phoE [ECIAI39_0410] or ompF [ECIAI39_2218] or ompN [ECIAI39_1697] or ompC [ECIAI39_2352].
- N-Acetyl-D-glucosamine [extracellular space] <=> N-Acetyl-D-glucosamine [periplasm]. N-Acetyl-D-glucosamine transport via diffusion (extracellular to periplasm), encoded by phoE [ECIAI39_0410] or ompF [ECIAI39_2218] or ompN [ECIAI39_1697] or ompC [ECIAI39_2352].
- L-alanine-D-glutamate-meso-2,6-diaminoheptanedioate-D-alanine [extracellular space] <=> L-alanine-D-glutamate-meso-2,6-diaminoheptanedioate-D-alanine [periplasm]. LalaDgluMdapDala (pentapeptide) transport via diffusion (extracellular to periplasm), encoded by phoE [ECIAI39_0410] or ompF [ECIAI39_2218] or ompN [ECIAI39_1697] or ompC [ECIAI39_2352].
- 5-Dehydro-D-gluconate [extracellular space] <=> 5-Dehydro-D-gluconate [periplasm]. 5-Dehydro-D-gluconate transport via diffusion (extracellular to periplasm), encoded by phoE [ECIAI39_0410] or ompF [ECIAI39_2218] or ompC [ECIAI39_2352] or ompN [ECIAI39_1697].
- 5-Methylthio-D-ribose [extracellular space] <=> 5-Methylthio-D-ribose [periplasm]. 5-Methylthio-D-ribose transport via proton diffusion (extracellular to periplasm), encoded by ompN [ECIAI39_1697] or ompF [ECIAI39_2218] or ompC [ECIAI39_2352] or phoE [ECIAI39_0410].
- N-Acetyl-D-mannosamine [extracellular space] <=> N-Acetyl-D-mannosamine [periplasm]. N-acetyl-D-mannosamine transport via diffusion (extracellular to periplasm), encoded by phoE [ECIAI39_0410] or ompF [ECIAI39_2218] or ompN [ECIAI39_1697] or ompC [ECIAI39_2352].
- N-Acetylmuramate [extracellular space] => N-Acetylmuramate [periplasm]. N-acetylmuramate transport via diffusion (extracellular to periplasm), encoded by phoE [ECIAI39_0410] or ompF [ECIAI39_2218] or ompN [ECIAI39_1697] or ompC [ECIAI39_2352].
- Agmatine [extracellular space] <=> Agmatine [periplasm]. Agmatine transport via diffusion (extracellular to periplasm), encoded by phoE [ECIAI39_0410] or ompF [ECIAI39_2218] or ompN [ECIAI39_1697] or ompC [ECIAI39_2352].
- O-Acetyl-L-serine [extracellular space] <=> O-Acetyl-L-serine [periplasm]. O-Acetyl-L-serine transport via diffusion (extracellular to periplasm), encoded by ompN [ECIAI39_1697] or ompC [ECIAI39_2352] or phoE [ECIAI39_0410] or ompF [ECIAI39_2218].
- Acetate [extracellular space] <=> Acetate [periplasm]. Acetate transport via diffusion (extracellular to periplasm), encoded by phoE [ECIAI39_0410] or ompF [ECIAI39_2218] or ompN [ECIAI39_1697] or ompC [ECIAI39_2352].
- 2-Oxoglutarate [extracellular space] <=> 2-Oxoglutarate [periplasm]. Alpha-ketoglutarate transport via diffusion (extracellular to periplasm), encoded by phoE [ECIAI39_0410] or ompF [ECIAI39_2218] or ompN [ECIAI39_1697] or ompC [ECIAI39_2352].
- D-Alanyl-D-alanine [extracellular space] <=> D-Alanyl-D-alanine [periplasm]. D-alanyl-D-alanine (DalaDala) transport via diffusion (extracellular to periplasm), encoded by phoE [ECIAI39_0410] or ompF [ECIAI39_2218] or ompN [ECIAI39_1697] or ompC [ECIAI39_2352].
- Adenine [extracellular space] <=> Adenine [periplasm]. Adenine transport via diffusion (extracellular to periplasm), encoded by phoE [ECIAI39_0410] or ompF [ECIAI39_2218] or ompN [ECIAI39_1697] or ompC [ECIAI39_2352].
- L-Alanine [extracellular space] <=> L-Alanine [periplasm]. L-alanine transport via diffusion (extracellular to periplasm), encoded by phoE [ECIAI39_0410] or ompF [ECIAI39_2218] or ompN [ECIAI39_1697] or ompC [ECIAI39_2352].
- Allantoin [extracellular space] <=> Allantoin [periplasm]. Allantoin transport via diffusion (extracellular to periplasm), encoded by phoE [ECIAI39_0410] or ompF [ECIAI39_2218] or ompN [ECIAI39_1697] or ompC [ECIAI39_2352].
- D-Allose [extracellular space] <=> D-Allose [periplasm]. Allose transport via diffusion (extracellular to periplasm), encoded by phoE [ECIAI39_0410] or ompF [ECIAI39_2218] or ompN [ECIAI39_1697] or ompC [ECIAI39_2352].
- Arbutin [extracellular space] => Arbutin [periplasm]. Arbutin transport via diffusion (extracellular to periplasm), encoded by ompC [ECIAI39_2352] or ompN [ECIAI39_1697] or phoE [ECIAI39_0410] or ompF [ECIAI39_2218].
- L-Arabinose [extracellular space] <=> L-Arabinose [periplasm]. L-arabinose transport via diffusion (extracellular to periplasm), encoded by phoE [ECIAI39_0410] or ompF [ECIAI39_2218] or ompN [ECIAI39_1697] or ompC [ECIAI39_2352].
- L-Arginine [extracellular space] <=> L-Arginine [periplasm]. L-arginine transport via diffusion (extracellular to periplasm), encoded by phoE [ECIAI39_0410] or ompF [ECIAI39_2218] or ompN [ECIAI39_1697] or ompC [ECIAI39_2352].
- L-Ascorbate [extracellular space] <=> L-Ascorbate [periplasm]. L-ascorbate transport via diffusion (extracellular to periplasm), encoded by phoE [ECIAI39_0410] or ompF [ECIAI39_2218] or ompN [ECIAI39_1697] or ompC [ECIAI39_2352].
- AMP [extracellular space] <=> AMP [periplasm]. AMP transport via diffusion (extracellular to periplasm), encoded by ompC [ECIAI39_2352] or ompF [ECIAI39_2218] or ompN [ECIAI39_1697] or phoE [ECIAI39_0410].
- N-Acetyl-D-glucosamine(anhydrous)N-Acetylmuramic acid [extracellular space] <=> N-Acetyl-D-glucosamine(anhydrous)N-Acetylmuramic acid [periplasm]. GlcNAc-anhMurNAc transport via diffusion (extracellular to periplasm), encoded by phoE [ECIAI39_0410] or ompF [ECIAI39_2218] or ompN [ECIAI39_1697] or ompC [ECIAI39_2352].
- L-Asparagine [extracellular space] <=> L-Asparagine [periplasm]. L-asparagine transport via diffusion (extracellular to periplasm), encoded by phoE [ECIAI39_0410] or ompF [ECIAI39_2218] or ompN [ECIAI39_1697] or ompC [ECIAI39_2352].
- Arsenite [extracellular space] <=> Arsenite [periplasm]. Arsenite transport via diffusion (extracellular to periplasm), encoded by phoE [ECIAI39_0410] or ompF [ECIAI39_2218] or ompN [ECIAI39_1697] or ompC [ECIAI39_2352].
- L-Aspartate [extracellular space] <=> L-Aspartate [periplasm]. L-aspartate transport via diffusion (extracellular to periplasm), encoded by phoE [ECIAI39_0410] or ompF [ECIAI39_2218] or ompN [ECIAI39_1697] or ompC [ECIAI39_2352].
- Cadmium [extracellular space] <=> Cadmium [periplasm]. Cadmium (Cd+2) transport via diffusion (extracellular to periplasm), encoded by phoE [ECIAI39_0410] or ompF [ECIAI39_2218] or ompN [ECIAI39_1697] or ompC [ECIAI39_2352].
- Beta-Alanine [extracellular space] <=> Beta-Alanine [periplasm]. Beta-alanine transport via diffusion (extracellular to periplasm), encoded by phoE [ECIAI39_0410] or ompF [ECIAI39_2218] or ompN [ECIAI39_1697] or ompC [ECIAI39_2352].
- Biotin [extracellular space] <=> Biotin [periplasm]. Biotin transport via diffusion (extracellular to periplasm), encoded by ompC [ECIAI39_2352] or ompN [ECIAI39_1697] or phoE [ECIAI39_0410] or ompF [ECIAI39_2218].
- Cys Gly [extracellular space] <=> Cys Gly [periplasm]. L-Cysteinylglycine transport via diffusion (extracellular to periplasm), encoded by phoE [ECIAI39_0410] or ompF [ECIAI39_2218] or ompN [ECIAI39_1697] or ompC [ECIAI39_2352].
- Choline [extracellular space] <=> Choline [periplasm]. Choline transport via diffusion (extracellular to periplasm), encoded by phoE [ECIAI39_0410] or ompF [ECIAI39_2218] or ompN [ECIAI39_1697] or ompC [ECIAI39_2352].
- Butanesulfonate [extracellular space] <=> Butanesulfonate [periplasm]. Butanesulfonate transport via diffusion (extracellular to periplasm), encoded by phoE [ECIAI39_0410] or ompF [ECIAI39_2218] or ompN [ECIAI39_1697] or ompC [ECIAI39_2352].
- Butyrate (n-C4:0) [extracellular space] <=> Butyrate (n-C4:0) [periplasm]. Butyrate transport via diffusion (extracellular to periplasm), encoded by phoE [ECIAI39_0410] or ompF [ECIAI39_2218] or ompN [ECIAI39_1697] or ompC [ECIAI39_2352].
- N,N'-diacetylchitobiose [extracellular space] <=> N,N'-diacetylchitobiose [periplasm]. Chitobiose transport via diffusion (extracellular to periplasm), encoded by ompC [ECIAI39_2352] or ompF [ECIAI39_2218] or ompN [ECIAI39_1697] or phoE [ECIAI39_0410].
- Calcium [extracellular space] <=> Calcium [periplasm]. Calcium (Ca+2) transport via diffusion (extracellular to periplasm) (EC 3.6.3.8), encoded by phoE [ECIAI39_0410] or ompF [ECIAI39_2218] or ompN [ECIAI39_1697] or ompC [ECIAI39_2352].
- 3,4-Dihydroxyphenylacetaldehyde [extracellular space] <=> 3,4-Dihydroxyphenylacetaldehyde [periplasm]. Dihydroxyphenylacetaldehyde transport via diffusion (extracellular to periplasm), encoded by phoE [ECIAI39_0410] or ompF [ECIAI39_2218] or ompN [ECIAI39_1697] or ompC [ECIAI39_2352].
- Citrate [extracellular space] <=> Citrate [periplasm]. Citrate transport via diffusion (extracellular to periplasm), encoded by phoE [ECIAI39_0410] or ompF [ECIAI39_2218] or ompN [ECIAI39_1697] or ompC [ECIAI39_2352].
- Chloride [extracellular space] <=> Chloride [periplasm]. Chloride (Cl-1) transport via diffusion (extracellular to periplasm), encoded by phoE [ECIAI39_0410] or ompF [ECIAI39_2218] or ompN [ECIAI39_1697] or ompC [ECIAI39_2352].
- 3 AMP [extracellular space] <=> 3 AMP [periplasm]. 3AMP transport via diffusion (extracellular to periplasm), encoded by phoE [ECIAI39_0410] or ompF [ECIAI39_2218] or ompN [ECIAI39_1697] or ompC [ECIAI39_2352].
- CMP [extracellular space] <=> CMP [periplasm]. CMP transport via diffusion (extracellular to periplasm), encoded by phoE [ECIAI39_0410] or ompF [ECIAI39_2218] or ompN [ECIAI39_1697] or ompC [ECIAI39_2352].
- Chloramphenicol [extracellular space] <=> Chloramphenicol [periplasm]. Chloramphenicol transport via diffusion (extracellular to periplasm), encoded by ompN [ECIAI39_1697] or ompC [ECIAI39_2352] or ompF [ECIAI39_2218] or phoE [ECIAI39_0410].
- CO2 [extracellular space] <=> CO2 [periplasm]. CO2 transport via diffusion (extracellular to periplasm), encoded by phoE [ECIAI39_0410] or ompF [ECIAI39_2218] or ompN [ECIAI39_1697] or ompC [ECIAI39_2352].
- 3 CMP [extracellular space] <=> 3 CMP [periplasm]. 3CMP transport via diffusion (extracellular to periplasm), encoded by phoE [ECIAI39_0410] or ompF [ECIAI39_2218] or ompN [ECIAI39_1697] or ompC [ECIAI39_2352].
- Copper [extracellular space] <=> Copper [periplasm]. Copper (Cu+2) transport via diffusion (extracellular to periplasm), encoded by ompC [ECIAI39_2352] or phoE [ECIAI39_0410] or ompF [ECIAI39_2218] or ompN [ECIAI39_1697].
- Guanosine 3 phosphate [extracellular space] <=> Guanosine 3 phosphate [periplasm]. 3GMP transport via diffusion (extracellular to periplasm), encoded by ompF [ECIAI39_2218] or ompN [ECIAI39_1697] or ompC [ECIAI39_2352] or phoE [ECIAI39_0410].
- Cu+ [extracellular space] <=> Cu+ [periplasm]. Copper (Cu+1) transport via diffusion (extracellular to periplasm), encoded by phoE [ECIAI39_0410] or ompF [ECIAI39_2218] or ompN [ECIAI39_1697] or ompC [ECIAI39_2352].
- Hydrogen cyanide [extracellular space] <=> Hydrogen cyanide [periplasm]. Cyanide transport via diffusion (extracellular to periplasm), encoded by phoE [ECIAI39_0410] or ompF [ECIAI39_2218] or ompN [ECIAI39_1697] or ompC [ECIAI39_2352].
- Co2+ [extracellular space] <=> Co2+ [periplasm]. Cobalt (Co+2) transport via diffusion (extracellular to periplasm), encoded by phoE [ECIAI39_0410] or ompF [ECIAI39_2218] or ompN [ECIAI39_1697] or ompC [ECIAI39_2352].
- Cyanate [extracellular space] <=> Cyanate [periplasm]. Cyanate transport via diffusion (extracellular to periplasm), encoded by phoE [ECIAI39_0410] or ompF [ECIAI39_2218] or ompN [ECIAI39_1697] or ompC [ECIAI39_2352].
- D-Cysteine [extracellular space] <=> D-Cysteine [periplasm]. D-cysteine transport via diffusion (extracellular to periplasm), encoded by phoE [ECIAI39_0410] or ompF [ECIAI39_2218] or ompN [ECIAI39_1697] or ompC [ECIAI39_2352].
- L-Cysteine [extracellular space] <=> L-Cysteine [periplasm]. L-cysteine transport via diffusion (extracellular to periplasm), encoded by phoE [ECIAI39_0410] or ompF [ECIAI39_2218] or ompN [ECIAI39_1697] or ompC [ECIAI39_2352].
- D-Carnitine [extracellular space] <=> D-Carnitine [periplasm]. D-carnitine transport via diffusion (extracellular to periplasm), encoded by ompN [ECIAI39_1697] or ompC [ECIAI39_2352] or ompF [ECIAI39_2218] or phoE [ECIAI39_0410].
- Cytidine [extracellular space] <=> Cytidine [periplasm]. Cytidine transport via diffusion (extracellular to periplasm), encoded by phoE [ECIAI39_0410] or ompF [ECIAI39_2218] or ompN [ECIAI39_1697] or ompC [ECIAI39_2352].
- D-Lactate [extracellular space] <=> D-Lactate [periplasm]. D-lactate transport via diffusion (extracellular to periplasm), encoded by phoE [ECIAI39_0410] or ompF [ECIAI39_2218] or ompN [ECIAI39_1697] or ompC [ECIAI39_2352].
- L-Carnitine [extracellular space] <=> L-Carnitine [periplasm]. L-carnitine transport via diffusion (extracellular to periplasm), encoded by phoE [ECIAI39_0410] or ompF [ECIAI39_2218] or ompN [ECIAI39_1697] or ompC [ECIAI39_2352].
- Cytosine [extracellular space] <=> Cytosine [periplasm]. Cytosine transport via diffusion (extracellular to periplasm), encoded by phoE [ECIAI39_0410] or ompF [ECIAI39_2218] or ompN [ECIAI39_1697] or ompC [ECIAI39_2352].
- D-Alanine [extracellular space] <=> D-Alanine [periplasm]. D-Alanine transport via diffusion (extracellular to periplasm), encoded by phoE [ECIAI39_0410] or ompF [ECIAI39_2218] or ompN [ECIAI39_1697] or ompC [ECIAI39_2352].
- DAMP [extracellular space] <=> DAMP [periplasm]. DAMP transport via diffusion (extracellular to periplasm), encoded by phoE [ECIAI39_0410] or ompF [ECIAI39_2218] or ompN [ECIAI39_1697] or ompC [ECIAI39_2352].
- 1,5-Diaminopentane [extracellular space] <=> 1,5-Diaminopentane [periplasm]. 1,5-Diaminopentane transport via diffusion (extracellular to periplasm), encoded by phoE [ECIAI39_0410] or ompF [ECIAI39_2218] or ompN [ECIAI39_1697] or ompC [ECIAI39_2352].
- Decanoate (n-C10:0) [extracellular space] <=> Decanoate (n-C10:0) [periplasm]. Decanoate transport via diffusion (extracellular to periplasm), encoded by phoE [ECIAI39_0410] or ompF [ECIAI39_2218] or ompN [ECIAI39_1697] or ompC [ECIAI39_2352].
- DCMP [extracellular space] <=> DCMP [periplasm]. DCMP transport via diffusion (extracellular to periplasm), encoded by phoE [ECIAI39_0410] or ompF [ECIAI39_2218] or ompN [ECIAI39_1697] or ompC [ECIAI39_2352].
- DIMP C10H12N4O7P [extracellular space] <=> DIMP C10H12N4O7P [periplasm]. DIMP transport via diffusion (extracellular to periplasm), encoded by phoE [ECIAI39_0410] or ompF [ECIAI39_2218] or ompN [ECIAI39_1697] or ompC [ECIAI39_2352].
- Deoxyinosine [extracellular space] <=> Deoxyinosine [periplasm]. Deoxyinosine transport via diffusion (extracellular to periplasm), encoded by phoE [ECIAI39_0410] or ompF [ECIAI39_2218] or ompN [ECIAI39_1697] or ompC [ECIAI39_2352].
- 2-Dehydro-3-deoxy-D-gluconate [extracellular space] <=> 2-Dehydro-3-deoxy-D-gluconate [periplasm]. 2-dehydro-3-deoxy-D-gluconate transport via diffusion (extracellular to periplasm), encoded by ompF [ECIAI39_2218] or ompN [ECIAI39_1697] or ompC [ECIAI39_2352] or phoE [ECIAI39_0410].
- DGMP [extracellular space] <=> DGMP [periplasm]. DGMP transport via diffusion (extracellular to periplasm), encoded by phoE [ECIAI39_0410] or ompF [ECIAI39_2218] or ompN [ECIAI39_1697] or ompC [ECIAI39_2352].
- Deoxyguanosine [extracellular space] <=> Deoxyguanosine [periplasm]. Deoxyguanosine transport via diffusion (extracellular to periplasm), encoded by phoE [ECIAI39_0410] or ompF [ECIAI39_2218] or ompN [ECIAI39_1697] or ompC [ECIAI39_2352].
- Dihydroxyacetone [extracellular space] <=> Dihydroxyacetone [periplasm]. Dihydroxyacetone transport via diffusion (extracellular to periplasm), encoded by phoE [ECIAI39_0410] or ompF [ECIAI39_2218] or ompN [ECIAI39_1697] or ompC [ECIAI39_2352].
- Dimethyl sulfoxide [extracellular space] <=> Dimethyl sulfoxide [periplasm]. Dimethyl sulfoxide transport via diffusion (extracellular to periplasm), encoded by phoE [ECIAI39_0410] or ompF [ECIAI39_2218] or ompN [ECIAI39_1697] or ompC [ECIAI39_2352].
- Dimethyl sulfide [extracellular space] <=> Dimethyl sulfide [periplasm]. Dimethyl sulfide transport via diffusion (extracellular to periplasm), encoded by phoE [ECIAI39_0410] or ompF [ECIAI39_2218] or ompN [ECIAI39_1697] or ompC [ECIAI39_2352].
- Dopamine [extracellular space] <=> Dopamine [periplasm]. Dopamine transport via diffusion (extracellular to periplasm), encoded by phoE [ECIAI39_0410] or ompF [ECIAI39_2218] or ompN [ECIAI39_1697] or ompC [ECIAI39_2352].
- Doxorubicin [extracellular space] <=> Doxorubicin [periplasm]. Doxorubicin transport via diffusion (extracellular to periplasm), encoded by ompN [ECIAI39_1697] or ompC [ECIAI39_2352] or ompF [ECIAI39_2218] or phoE [ECIAI39_0410].
- D-Serine [extracellular space] <=> D-Serine [periplasm]. D-serine transport via diffusion (extracellular to periplasm), encoded by phoE [ECIAI39_0410] or ompF [ECIAI39_2218] or ompN [ECIAI39_1697] or ompC [ECIAI39_2352].
- DTMP [extracellular space] <=> DTMP [periplasm]. DTMP transport via diffusion (extracellular to periplasm), encoded by phoE [ECIAI39_0410] or ompF [ECIAI39_2218] or ompN [ECIAI39_1697] or ompC [ECIAI39_2352].
- DUMP [extracellular space] <=> DUMP [periplasm]. DUMP transport via diffusion (extracellular to periplasm), encoded by phoE [ECIAI39_0410] or ompF [ECIAI39_2218] or ompN [ECIAI39_1697] or ompC [ECIAI39_2352].
- Ethanesulfonate [extracellular space] <=> Ethanesulfonate [periplasm]. Ethanesulfonate transport via diffusion (extracellular to periplasm), encoded by phoE [ECIAI39_0410] or ompF [ECIAI39_2218] or ompN [ECIAI39_1697] or ompC [ECIAI39_2352].
- Ethanol [extracellular space] <=> Ethanol [periplasm]. Ethanol transport via diffusion (extracellular to periplasm), encoded by phoE [ECIAI39_0410] or ompF [ECIAI39_2218] or ompN [ECIAI39_1697] or ompC [ECIAI39_2352].
- D-Fructose 6-phosphate [extracellular space] <=> D-Fructose 6-phosphate [periplasm]. Fructose 6-phosphate transport via diffusion (extracellular to periplasm), encoded by phoE [ECIAI39_0410] or ompF [ECIAI39_2218] or ompN [ECIAI39_1697] or ompC [ECIAI39_2352].
- Fe2+ [extracellular space] <=> Fe2+ [periplasm]. Iron (II) transport via diffusion (extracellular to periplasm), encoded by phoE [ECIAI39_0410] or ompF [ECIAI39_2218] or ompN [ECIAI39_1697] or ompC [ECIAI39_2352].
- Iron (Fe3+) [extracellular space] <=> Iron (Fe3+) [periplasm]. Iron (III) transport via diffusion (extracellular to periplasm), encoded by phoE [ECIAI39_0410] or ompF [ECIAI39_2218] or ompN [ECIAI39_1697] or ompC [ECIAI39_2352].
- Formaldehyde [extracellular space] <=> Formaldehyde [periplasm]. Formaldehyde transport via diffusion (extracellular to periplasm), encoded by phoE [ECIAI39_0410] or ompF [ECIAI39_2218] or ompN [ECIAI39_1697] or ompC [ECIAI39_2352].
- Formate [extracellular space] <=> Formate [periplasm]. Formate transport via diffusion (extracellular to periplasm), encoded by phoE [ECIAI39_0410] or ompF [ECIAI39_2218] or ompN [ECIAI39_1697] or ompC [ECIAI39_2352].
- Sn-Glycero-3-phosphocholine [extracellular space] <=> Sn-Glycero-3-phosphocholine [periplasm]. Glycero-3-phosphocholine transport via diffusion (extracellular to periplasm), encoded by phoE [ECIAI39_0410] or ompF [ECIAI39_2218] or ompN [ECIAI39_1697] or ompC [ECIAI39_2352].
- Fructoselysine [extracellular space] <=> Fructoselysine [periplasm]. Fructoselysine transporter via diffusion (extracellular), encoded by phoE [ECIAI39_0410] or ompF [ECIAI39_2218] or ompN [ECIAI39_1697] or ompC [ECIAI39_2352].
- D-Fructuronate [extracellular space] <=> D-Fructuronate [periplasm]. D-fructuronate transport via diffusion (extracellular), encoded by phoE [ECIAI39_0410] or ompF [ECIAI39_2218] or ompN [ECIAI39_1697] or ompC [ECIAI39_2352].
- Sn-Glycero-3-phosphoethanolamine [extracellular space] <=> Sn-Glycero-3-phosphoethanolamine [periplasm]. Glycero-3-phosphoethanolamine transport via diffusion (extracellular to periplasm), encoded by ompF [ECIAI39_2218] or ompN [ECIAI39_1697] or ompC [ECIAI39_2352] or phoE [ECIAI39_0410].
- D-Fructose [extracellular space] <=> D-Fructose [periplasm]. D-fructose transport via diffusion (extracellular to periplasm), encoded by phoE [ECIAI39_0410] or ompF [ECIAI39_2218] or ompN [ECIAI39_1697] or ompC [ECIAI39_2352].
- L-Fucose [extracellular space] <=> L-Fucose [periplasm]. L-fucose transport via diffusion (extracellular to periplasm), encoded by phoE [ECIAI39_0410] or ompF [ECIAI39_2218] or ompN [ECIAI39_1697] or ompC [ECIAI39_2352].
- Glycerophosphoglycerol [extracellular space] <=> Glycerophosphoglycerol [periplasm]. Glycerophoglycerol transport via diffusion (extracellular to periplasm), encoded by phoE [ECIAI39_0410] or ompF [ECIAI39_2218] or ompN [ECIAI39_1697] or ompC [ECIAI39_2352].
- Sn-Glycero-3-phospho-1-inositol [extracellular space] <=> Sn-Glycero-3-phospho-1-inositol [periplasm]. Glycero-3-phospho-1-inositol transport via diffusion (extracellular to periplasm), encoded by phoE [ECIAI39_0410] or ompF [ECIAI39_2218] or ompN [ECIAI39_1697] or ompC [ECIAI39_2352].
- Fumarate [extracellular space] <=> Fumarate [periplasm]. Fumarate transport via diffusion (extracellular to periplasm), encoded by phoE [ECIAI39_0410] or ompF [ECIAI39_2218] or ompN [ECIAI39_1697] or ompC [ECIAI39_2352].
- Fusidic acid [extracellular space] <=> Fusidic acid [periplasm]. Fusidic acid transport via diffusion (extracellular to periplasm), encoded by ompN [ECIAI39_1697] or ompC [ECIAI39_2352] or ompF [ECIAI39_2218] or phoE [ECIAI39_0410].
- Glycerophosphoserine [extracellular space] <=> Glycerophosphoserine [periplasm]. Glycerophosphserine transport via diffusion (extracellular to periplasm), encoded by phoE [ECIAI39_0410] or ompF [ECIAI39_2218] or ompN [ECIAI39_1697] or ompC [ECIAI39_2352].
- D-Glucose 6-phosphate [extracellular space] <=> D-Glucose 6-phosphate [periplasm]. Glucose 6-phosphate transport via diffusion (extracellular to periplasm), encoded by phoE [ECIAI39_0410] or ompF [ECIAI39_2218] or ompN [ECIAI39_1697] or ompC [ECIAI39_2352].
- D-Glucose 1-phosphate [extracellular space] <=> D-Glucose 1-phosphate [periplasm]. D-glucose 1-phosphate transport via diffusion, encoded by phoE [ECIAI39_0410] or ompF [ECIAI39_2218] or ompN [ECIAI39_1697] or ompC [ECIAI39_2352].
- Alpha-D-Galactose 1-phosphate [extracellular space] <=> Alpha-D-Galactose 1-phosphate [periplasm]. D-galactose 1-phosphate transport via diffusion (extracellular to periplasm), encoded by phoE [ECIAI39_0410] or ompF [ECIAI39_2218] or ompN [ECIAI39_1697] or ompC [ECIAI39_2352].
- Beta D-Galactose [extracellular space] <=> Beta D-Galactose [periplasm]. Beta D-galactose transport via diffusion (extracellular to periplasm), encoded by phoE [ECIAI39_0410] or ompF [ECIAI39_2218] or ompN [ECIAI39_1697] or ompC [ECIAI39_2352].
- L-Galactonate [extracellular space] <=> L-Galactonate [periplasm]. L-galactonate transport via diffusion (extracellular to periplasm), encoded by ompC [ECIAI39_2352] or ompN [ECIAI39_1697] or ompF [ECIAI39_2218] or phoE [ECIAI39_0410].
- D-Galactonate [extracellular space] <=> D-Galactonate [periplasm]. D-galactonate transport via diffusion (extracellular to periplasm), encoded by phoE [ECIAI39_0410] or ompF [ECIAI39_2218] or ompN [ECIAI39_1697] or ompC [ECIAI39_2352].
- D-Galactarate [extracellular space] <=> D-Galactarate [periplasm]. D-galactarte transport via diffusion (extracellular to periplasm), encoded by phoE [ECIAI39_0410] or ompF [ECIAI39_2218] or ompN [ECIAI39_1697] or ompC [ECIAI39_2352].
- D-Glucosamine [extracellular space] <=> D-Glucosamine [periplasm]. D-glucosamine transport via diffusion (extracellular to periplasm), encoded by phoE [ECIAI39_0410] or ompF [ECIAI39_2218] or ompN [ECIAI39_1697] or ompC [ECIAI39_2352].
- Gamma-butyrobetaine [extracellular space] <=> Gamma-butyrobetaine [periplasm]. Gamma-butyrobetaine transport via diffusion (extracellular to periplasm), encoded by phoE [ECIAI39_0410] or ompF [ECIAI39_2218] or ompN [ECIAI39_1697] or ompC [ECIAI39_2352].
- Galactitol [extracellular space] <=> Galactitol [periplasm]. Galactitol transport via diffusion (extracellular to periplasm), encoded by phoE [ECIAI39_0410] or ompF [ECIAI39_2218] or ompN [ECIAI39_1697] or ompC [ECIAI39_2352].
- D-Galacturonate [extracellular space] <=> D-Galacturonate [periplasm]. D-galacturonate transport via diffusion (extracellular to periplasm), encoded by phoE [ECIAI39_0410] or ompF [ECIAI39_2218] or ompN [ECIAI39_1697] or ompC [ECIAI39_2352].
- D-Galactose [extracellular space] <=> D-Galactose [periplasm]. D-galactose transport via diffusion (extracellular to periplasm), encoded by phoE [ECIAI39_0410] or ompF [ECIAI39_2218] or ompN [ECIAI39_1697] or ompC [ECIAI39_2352].
- GDP [extracellular space] <=> GDP [periplasm]. GDP transport via diffusion (extracellular to periplasm), encoded by ompN [ECIAI39_1697] or ompC [ECIAI39_2352] or ompF [ECIAI39_2218] or phoE [ECIAI39_0410].
- D-Glucosamine 6-phosphate [extracellular space] <=> D-Glucosamine 6-phosphate [periplasm]. D-glucosamine 6-phosphate transport via diffusion (extracellular to periplasm), encoded by phoE [ECIAI39_0410] or ompF [ECIAI39_2218] or ompN [ECIAI39_1697] or ompC [ECIAI39_2352].
- D-Gluconate [extracellular space] <=> D-Gluconate [periplasm]. D-gluconate transport via diffusion (extracellular to periplasm), encoded by phoE [ECIAI39_0410] or ompF [ECIAI39_2218] or ompN [ECIAI39_1697] or ompC [ECIAI39_2352].
- L-Glutamate [extracellular space] <=> L-Glutamate [periplasm]. L-glutamate transport via diffusion (extracellular to periplasm), encoded by phoE [ECIAI39_0410] or ompF [ECIAI39_2218] or ompN [ECIAI39_1697] or ompC [ECIAI39_2352].
- D-Glyceraldehyde [extracellular space] <=> D-Glyceraldehyde [periplasm]. Glyceraldehyde transport via diffusion (extracellular to periplasm), encoded by phoE [ECIAI39_0410] or ompF [ECIAI39_2218] or ompN [ECIAI39_1697] or ompC [ECIAI39_2352].
- D-Glucarate [extracellular space] <=> D-Glucarate [periplasm]. D-glucarate transport via diffusion (extracellular to periplasm), encoded by phoE [ECIAI39_0410] or ompF [ECIAI39_2218] or ompN [ECIAI39_1697] or ompC [ECIAI39_2352].
- D-Glucuronate 1-phosphate [extracellular space] <=> D-Glucuronate 1-phosphate [periplasm]. D-glucuronate 1-phosphate transport via diffusion (extracellular to periplasm), encoded by phoE [ECIAI39_0410] or ompF [ECIAI39_2218] or ompN [ECIAI39_1697] or ompC [ECIAI39_2352].
- D-Glucuronate [extracellular space] <=> D-Glucuronate [periplasm]. D-glucuronat transport via diffusion (extracellular to periplasm), encoded by phoE [ECIAI39_0410] or ompF [ECIAI39_2218] or ompN [ECIAI39_1697] or ompC [ECIAI39_2352].
- Glycine betaine [extracellular space] <=> Glycine betaine [periplasm]. Glycine betaine transport via diffusion (extracellular to periplasm), encoded by phoE [ECIAI39_0410] or ompF [ECIAI39_2218] or ompN [ECIAI39_1697] or ompC [ECIAI39_2352].
- Glycerol 2-phosphate [extracellular space] <=> Glycerol 2-phosphate [periplasm]. Glycerol-2-phosphate transport via diffusion (extracellular to periplasm), encoded by ompC [ECIAI39_2352] or phoE [ECIAI39_0410] or ompF [ECIAI39_2218] or ompN [ECIAI39_1697].
- D-Glucose [extracellular space] <=> D-Glucose [periplasm]. Glucose transport via diffusion (extracellular to periplasm), encoded by phoE [ECIAI39_0410] or ompF [ECIAI39_2218] or ompN [ECIAI39_1697] or ompC [ECIAI39_2352].
- Glycerol 3-phosphate [extracellular space] <=> Glycerol 3-phosphate [periplasm]. Glycerol-3-phosphate transport via diffusion (extracellular to periplasm), encoded by phoE [ECIAI39_0410] or ompF [ECIAI39_2218] or ompN [ECIAI39_1697] or ompC [ECIAI39_2352].
- L-Glutamine [extracellular space] <=> L-Glutamine [periplasm]. L-glutamine transport via diffusion (extracellular to periplasm), encoded by phoE [ECIAI39_0410] or ompF [ECIAI39_2218] or ompN [ECIAI39_1697] or ompC [ECIAI39_2352].